Pathway figure: Allelic variation partially regulates galactose-dependent hydrogen peroxide release from circulating hemocytes of the snail Biomphalaria glabrata
Paper: Allelic variation partially regulates galactose-dependent hydrogen peroxide release from circulating hemocytes of the snail Biomphalaria glabrata. Euan R. O. Allan, et al. Fish Shellfish Immunol. ;72:111-116. PMC5732054, F1
Text mining of the figure suggests these Homo sapiens genes: SOD2, SOD1, SOD3, CYBB, IRF6

Caption: Both PMA, and ligands that require a receptor on the cell surface, activate intracellular kinases before NOX2 is recruited and activated. NOX2 produces superoxide (O2−), the substrate for SOD, which is then converted to hydrogen peroxide. Hydrogen peroxide acts as the final anti-microbial product in this pathway in hemocytes. The kinases and receptors which lead to the activation of NOX2 are not conclusively characterized in B. glabrata, though the downstream NOX2-SOD pathway is believed to be conserved with that of mammals. The receptor initiating the hemocyte response is likely to be the primary difference between stimulation with the ligands used in this study (other than PMA).
